A pathway in Homo sapiens.

Interactions:
- GCG -> GLP-1 (GCG) (transcription/translation)
- GLP-1 (GCG) stimulates Memory
- GLP-1 (GCG) stimulates [Hunger]
- GLP-1 (GCG) stimulates Insulin
- GLP-1 (GCG) inhibits Glucagon
- GLP-1 (GCG) inhibits [Apoptosis]
- GLP-1 (GCG) stimulates Proliferation
- GLP-1 (GCG) stimulates Cardioprotection
- GLP-1 (GCG) stimulates Cardiac output
- GLP-1 (GCG) inhibits Gastric emptying
- GIP stimulates Memory
- GIP stimulates Bone formation
- GIP stimulates Insulin
- GIP stimulates Glucagon
- GIP inhibits [Apoptosis]
- GIP stimulates Proliferation
- GIP stimulates Fat accumulation
- GIP inhibits [Gastric acid secretion]

Genes and proteins (2): GIP, GCG

Metabolites: Insulin (CHEBI:5931), Glucagon (CHEBI:5391)

Pathway name: GIP and GLP-1 function by tissue
Organism: Homo sapiens. WikiPathways WP5509.
Classified as: neuron; type B pancreatic cell; intestinal epithelial cell

Functions of GIP and GLP-1, two agonists of which are found in the weight-loss drug tirzepatide (a.k.a. Mounjaro).

"Pancreatic and exopancreatic function of glucose‐dependent insulinotropic polypepide (GIP) and glucagon‐like peptide (GLP)‐1. GIP acts directly on the endocrine pancreas, bone, fat, gastrointestinal (GI) tract and brain. GLP‐1 acts directly on the endocrine pancreas, gastrointestinal tract, heart and brain."  From Figure 2 in https://pmc.ncbi.nlm.nih.gov/articles/PMC4020673/.

Linked pathways: Apoptosis; Hunger; Gastric acid secretion
Diagram labels: Brain; Bone; Pancreas; Beta cell; GI tract; Adipose tissue; Heart
References:
- Seino Y et al. (2010) GIP and GLP-1, the two incretin hormones: Similarities and differences. J Diabetes Investig. PMID 24843404